Ecoli-GEM: Cysteine Metabolism
Organism: Escherichia coli str. K-12 substr. MG1655
14 reactions and 27 genes.

reaction | equation | compartment | EC | gene rule | PMID
AMPTASECG: Alanyl aminopeptidase (cys-gly) | Cys Gly + H2O → L-Cysteine + Glycine | cytosol | 3.4.11.2, 3.4.13.18, 3.4.11.23, 3.4.11.1, 3.4.13.- | pepN [b0932] or pepA [b4260] or pepB [b2523] or pepD [b0237] | -
CYSDS: Cysteine Desulfhydrase | L-Cysteine + H2O → Hydrogen sulfide + Ammonium + Pyruvate | cytosol | 4.4.1.28, 4.4.1.8, 4.4.1.1 | metC [b3008] or tnaA [b3708] | -
CYSS: Cysteine synthase | O-Acetyl-L-serine + Hydrogen sulfide → Acetate + L-Cysteine + H+ | cytosol | 2.5.1.47, 2.5.1.65 | cysM [b2421] or cysK [b2414] | -
CYSTA: Cysteine transaminase | 2-Oxoglutarate + L-Cysteine → L-Glutamate + Mercaptopyruvate | cytosol | 2.6.1.3, 2.6.1.1 | aspC [b0928] | -
MCPST: 3-mercaptopyruvate sulfurtransferase | Hydrogen cyanide + Mercaptopyruvate → H+ + Pyruvate + Thiocyanate | cytosol | 2.8.1.2 | sseA [b2521] | -
CYSDDS: D-cysteine desulfhydrase | D-Cysteine + H2O → Hydrogen sulfide + Ammonium + Pyruvate | cytosol | 4.4.1.15 | dcyD [b1919] | -
CYSSADS: L-cysteine sulfinic acid desulfurase | 3-Sulfino-L-alanine + 2 H+ → L-Alanine + Sulfur dioxide | cytosol | 4.1.1.12, 4.4.1.1 | csdA [b2810] or sufS [b1680] | -
SADT2: Sulfate adenyltransferase | ATP + GTP + H2O + Sulfate → Adenosine 5'-phosphosulfate + GDP + Phosphate + Diphosphate | cytosol | 2.7.7.4 | cysD [b2752] and cysN [b2751] | -
ADSK: Adenylyl-sulfate kinase | Adenosine 5'-phosphosulfate + ATP → ADP + H+ + 3'-Phosphoadenylyl sulfate | cytosol | 2.7.1.25 | cysC [b2750] | -
PAPSR: Phosphoadenylyl-sulfate reductase (thioredoxin) | 3'-Phosphoadenylyl sulfate + Reduced thioredoxin → 2 H+ + Adenosine 3',5'-bisphosphate + Sulfite + Oxidized thioredoxin | cytosol | 1.8.4.8 | (trxC [b2582] and cysH [b2762]) or (trxA [b3781] and cysH [b2762]) | -
BPNT: 3',5'-bisphosphate nucleotidase | H2O + Adenosine 3',5'-bisphosphate → AMP + Phosphate | cytosol | 3.1.3.7, 3.1.3.97 | cysQ [b4214] | -
SULR: Sulfite reductase (NADPH2) | 5 H+ + 3 Nicotinamide adenine dinucleotide phosphate - reduced + Sulfite → 3 H2O + Hydrogen sulfide + 3 Nicotinamide adenine dinucleotide phosphate | cytosol | 1.8.1.2 | cysJ [b2764] and cysI [b2763] | -
PAPSR2: Phosphoadenylyl-sulfate reductase (glutaredoxin) | Glutaredoxin (reduced) + 3'-Phosphoadenylyl sulfate → Glutaredoxin (oxidized) + 2 H+ + Adenosine 3',5'-bisphosphate + Sulfite | cytosol | 1.8.4.8 | (grxC [b3610] and cysH [b2762]) or (grxA [b0849] and cysH [b2762]) or (grxB [b1064] and cysH [b2762]) or (grxD [b1654] and cysH [b2762]) | -
SERAT: Serine O-acetyltransferase | Acetyl-CoA + L-Serine ⇌ O-Acetyl-L-serine + Coenzyme A | cytosol | 2.3.1.30 | cysE [b3607] | -

Genes: cysC, pepN, pepA, pepB, pepD, cysQ, dcyD, metC, tnaA, cysM, cysK, csdA, sufS, aspC, sseA, trxC, cysH, trxA, grxC, grxA, grxB, grxD, cysD, cysN, cysE, cysJ, cysI